Curated chemical-gene interactions, Comparative Toxicogenomics Database
Organism: Homo sapiens

The compound results in decreased expression of mRNA:
- CCL2, F3 (PMID 18192240)

The compound results in increased expression of protein:
- KLF2 (PMID 18192240)
- LMNA (PMID 20884875)

The compound affects the farnesylation of protein:
- DNAJA1 (PMID 20884875)

The compound results in increased expression of mRNA:
- KLF2 (PMID 18192240)

Interactions in context:
- the compound inhibits the reaction [FGF10 protein results in increased expression of and results in increased activity of ATP1A1 protein] (PMID 12804770)
- [Tamoxifen co-treated with the compound] promotes the reaction [CDKN1A protein binds to [CCNE1 protein binds to CDK2 protein]] (PMID 12866041)
- [Tamoxifen co-treated with the compound] promotes the reaction [CDKN1B protein binds to [CCNE1 protein binds to CDK2 protein]] (PMID 12866041)
- [Tamoxifen co-treated with the compound] results in decreased activity of [CCNE1 protein binds to CDK2 protein] (PMID 12866041)
- [Tamoxifen co-treated with the compound] results in increased expression of CDKN1A protein (PMID 12866041)
- the compound inhibits the reaction [lopinavir-ritonavir drug combination results in increased activity of GLB1 protein] (PMID 20884875)
- the compound inhibits the reaction [Ritonavir results in increased activity of GLB1 protein] (PMID 20884875)
- [Tamoxifen co-treated with the compound] results in decreased phosphorylation of RB1 protein (PMID 12866041)
- [Tamoxifen co-treated with the compound] results in decreased phosphorylation of RBL2 protein (PMID 12866041)
- the compound inhibits the reaction [lopinavir-ritonavir drug combination results in increased expression of TP53 protein] (PMID 20884875)
- the compound inhibits the reaction [Ritonavir results in increased expression of TP53 protein] (PMID 20884875)

Effects on cell and tissue processes:
- the compound results in increased apoptotic process, in Mammary Glands, Human, Cell Line, Tumor (PMID 12611458)
- [Tamoxifen co-treated with the compound] results in increased apoptotic process, in Mammary Glands, Human, Cell Line, Tumor (PMID 12611458)
- the compound results in decreased cell population proliferation, in Mammary Glands, Human, Cell Line, Tumor (PMID 12611458)
- [the compound co-treated with S63845] results in decreased cellular metabolic process, in Plasma Cells, Cell Line, Tumor (PMID 37956312)
- [the compound co-treated with venetoclax] results in decreased cellular metabolic process, in Plasma Cells, Cell Line, Tumor (PMID 37956312)
- the compound inhibits the reaction [lopinavir-ritonavir drug combination results in increased reactive oxygen species biosynthetic process], in Coronary Vessels, Endothelial Cells (PMID 20884875)
- the compound inhibits the reaction [Ritonavir results in increased reactive oxygen species biosynthetic process], in Coronary Vessels, Endothelial Cells (PMID 20884875)

Compound: FTI 277 (MeSH C096856)
